IFNL3: pathway-derived functional interactions
Reactome functional interaction network. Organism: Homo sapiens.

- IFNL3 is functionally linked, without direction, to [same complex, shared input] IFNLR1, IL10RB, JAK1, TYK2.